# Casein kinase I homolog 2 (YCK2, UniProt P23292)

Organism: Saccharomyces cerevisiae S288C
EC: 2.7.11.1

## Function
Palmitoylated plasma membrane-bound casein kinase I (CK1) isoform; shares redundant functions with Yck1p in morphogenesis, proper septin assembly, endocytic trafficking, and glucose sensing; stabilized by Sod1p binding in the presence of glucose and oxygen, causing glucose repression of respiratory metabolism; YCK2 has a paralog, YCK1, that arose from the whole genome duplication. - SGD

## Regulation
Casein kinase I homolog 2 inhibits (-) Phosphorylated pheromone alpha factor receptor
Casein kinase I homolog 2 inhibits (-) Phosphorylated pheromone a factor receptor